Chemical Inhibition of a Subset of Arabidopsis thaliana GSK3-like Kinases Activates Brassinosteroid Signaling
Chemical Inhibition of a Subset of Arabidopsis thaliana GSK3-like Kinases Activates Brassinosteroid Signaling. Bert De Rybel, et al. Chem Biol. ;16(6):594-604. PMC4854203, F6

(A) Overview of the distribution of the 272 significant differentially regulated genes and their time dependency.(B) Activation of the BR signaling cascade (dashed arrows) triggered by binding of BRs to the membrane-localized BRI1 receptor. Through a still unknown mechanism, this signal is transported to the nucleus where it inhibits the BIN2 kinase. Bikinin acts by direct inhibition of the activity of the group II ASK family (red arrow). The inhibition of BIN2 kinase activity, either through an unknown signal after binding of BRs to the BRI1 receptor or after direct inhibition by bikinin, depletes the pool of phosphorylated BES1/BZR1 proteins. By the inhibition of BIN2 and the action of the BSU1 phosphatase, non-phosphorylated BES1/BZR1 proteins accumulate, which in turn activate the transcription of BR-related genes and the feedback inhibition on the BR biosynthesis.

Candidate Homo sapiens genes, from OCR of the figure and alias matching: BAK1, BIN2
